Regulon: kmtR regulon
Organism: Mycobacterium tuberculosis H37Rv
Source: Abasy Atlas
Regulator gene: HTH-type transcriptional regulator KmtR

Activated targets (1):
- kmtR, HTH-type transcriptional regulator KmtR: weak evidence

Targets with no stated sign (4):
- Rv0826, hypothetical protein: weak evidence
- Rv3661, hypothetical protein: weak evidence
- Rv0825c, hypothetical protein: weak evidence
- Rv3660c, hypothetical protein: weak evidence
